Compound: (3S)-3-Hydroxy-L-enduracididine
KEGG compound C20603

Properties
  Formula: C6H12N4O3
  Exact mass: 188.0909
  Mol weight: 188.18

Reactions
  L-Enduracididine + 2-Oxoglutarate + Oxygen <=> (3S)-3-Hydroxy-L-enduracididine + Succinate + CO2 (R10413, EC 1.14.11.40)

Pathways
  Biosynthesis of various other secondary metabolites (map00997)
  Metabolic pathways (map01100)
  Biosynthesis of secondary metabolites (map01110)

Modules
  Guanitoxin biosynthesis, arginine => guanitoxin (M01067)

Cross-references
  PubChem: 172232331
